Glycolaldehyde triphosphate
KEGG compound C21615

Properties
- Formula: C2H7O11P3
- Exact mass: 299.9201
- Mol weight: 299.99

Reactions
- 7,8-Dihydroneopterin 3'-triphosphate <=> 6-(Hydroxymethyl)-7,8-dihydropterin + Glycolaldehyde triphosphate (R11719, EC 4.1.2.60)

Cross-references
- PubChem: 340650279
